Protein: RRAS (RAS related)
Species: Homo sapiens
Database: PhosphoSitePlus regulatory sites
Protein type: G protein; G protein, monomeric; G protein, monomeric, Ras; Motility/polarity/chemotaxis
UniProt: P10301

Modified sites with a known effect (2):
- Y66 phosphorylation: DPTIEDSyTKICSVD | domain Ras | function: molecular association, regulation | process: cell motility, altered; cytoskeletal reorganization; cell adhesion, altered | note: Y66E blocks activated (38V) R-Ras-induced cell retraction (cells with spikes).  Y66F blocks activated R-Ras inhibition of cell migration during ephrin-B1 stimulation (effect present but not as intense in Y66F non-activated R-ras allele). Y66F inhibits ephrin-A1-induced growth cone collapse. | PMID 10570155; 11682467; 16522685
- S201 phosphorylation: QEQELPPsPPSAPRK | function: activity, induced | PMID 27086924
